trametinib (part 3 of 4)
Homo sapiens, Comparative Toxicogenomics Database, MeSH C560077

- [sotorasib co-treated with trametinib co-treated with NVP-BKM120] results in decreased expression of MLPH mRNA (PMID 36139627)
- [sotorasib co-treated with trametinib co-treated with NVP-BKM120] results in decreased expression of MMP1 mRNA (PMID 36139627)
- [sotorasib co-treated with trametinib co-treated with NVP-BKM120] results in decreased expression of MMP12 mRNA (PMID 36139627)
- [sotorasib co-treated with trametinib co-treated with NVP-BKM120] results in decreased expression of MMP13 mRNA (PMID 36139627)
- [sotorasib co-treated with trametinib co-treated with NVP-BKM120] results in decreased expression of MMP14 mRNA (PMID 36139627)
- [sotorasib co-treated with trametinib co-treated with NVP-BKM120] results in increased expression of MMP19 mRNA (PMID 36139627)
- [sotorasib co-treated with trametinib co-treated with NVP-BKM120] results in decreased expression of MMP3 mRNA (PMID 36139627)
- [sotorasib co-treated with trametinib co-treated with NVP-BKM120] results in decreased expression of MMP9 mRNA (PMID 36139627)
- [sotorasib co-treated with trametinib co-treated with NVP-BKM120] results in decreased expression of MORN3 mRNA (PMID 36139627)
- [sotorasib co-treated with trametinib co-treated with NVP-BKM120] results in increased expression of MPZL2 mRNA (PMID 36139627)
- [sotorasib co-treated with trametinib co-treated with NVP-BKM120] results in increased expression of MRAP2 mRNA (PMID 36139627)
- [sotorasib co-treated with trametinib co-treated with NVP-BKM120] results in increased expression of MT1F mRNA (PMID 36139627)
- [sotorasib co-treated with trametinib co-treated with NVP-BKM120] results in increased expression of MT1G mRNA (PMID 36139627)
- [sotorasib co-treated with trametinib co-treated with NVP-BKM120] results in decreased expression of MUC3A mRNA (PMID 36139627)
- [sotorasib co-treated with trametinib co-treated with NVP-BKM120] results in decreased expression of MUC5B mRNA (PMID 36139627)
- [sotorasib co-treated with trametinib co-treated with NVP-BKM120] results in decreased expression of MYBPH mRNA (PMID 36139627)
- [sotorasib co-treated with trametinib co-treated with NVP-BKM120] results in decreased expression of MYEOV mRNA (PMID 36139627)
- [sotorasib co-treated with trametinib co-treated with NVP-BKM120] results in decreased expression of MYH15 mRNA (PMID 36139627)
- [sotorasib co-treated with trametinib co-treated with NVP-BKM120] results in decreased expression of MYH16 mRNA (PMID 36139627)
- [sotorasib co-treated with trametinib co-treated with NVP-BKM120] results in decreased expression of MYO10 mRNA (PMID 36139627)
- [sotorasib co-treated with trametinib co-treated with NVP-BKM120] results in decreased expression of MYO15A mRNA (PMID 36139627)
- [sotorasib co-treated with trametinib co-treated with NVP-BKM120] results in decreased expression of MYO15B mRNA (PMID 36139627)
- [sotorasib co-treated with trametinib co-treated with NVP-BKM120] results in increased expression of MYO5C mRNA (PMID 36139627)
- [sotorasib co-treated with trametinib co-treated with NVP-BKM120] results in decreased expression of MYO7B mRNA (PMID 36139627)
- [sotorasib co-treated with trametinib co-treated with NVP-BKM120] results in decreased expression of N4BP3 mRNA (PMID 36139627)
- [trametinib co-treated with 6-bromoindirubin-3'-oxime] results in increased expression of NANOG protein (PMID 37116855)
- XAV939 inhibits the reaction [[trametinib co-treated with 6-bromoindirubin-3'-oxime] results in increased expression of NANOG protein] (PMID 37116855)
- [sotorasib co-treated with trametinib co-treated with NVP-BKM120] results in decreased expression of NAV3 mRNA (PMID 36139627)
- [sotorasib co-treated with trametinib co-treated with NVP-BKM120] results in decreased expression of NDRG1 mRNA (PMID 36139627)
- [sotorasib co-treated with trametinib co-treated with NVP-BKM120] results in decreased expression of NDRG4 mRNA (PMID 36139627)
- [sotorasib co-treated with trametinib co-treated with NVP-BKM120] results in decreased expression of NDUFV2 mRNA (PMID 36139627)
- [sotorasib co-treated with trametinib co-treated with NVP-BKM120] results in increased expression of NEDD9 mRNA (PMID 36139627)
- [sotorasib co-treated with trametinib co-treated with NVP-BKM120] results in decreased expression of NES mRNA (PMID 36139627)
- [sotorasib co-treated with trametinib co-treated with NVP-BKM120] results in decreased expression of NEURL3 mRNA (PMID 36139627)
- [sotorasib co-treated with trametinib co-treated with NVP-BKM120] results in decreased expression of NGEF mRNA (PMID 36139627)
- NGFR protein affects the susceptibility to trametinib (PMID 30339727)
- [sotorasib co-treated with trametinib co-treated with NVP-BKM120] results in decreased expression of NHSL1 mRNA (PMID 36139627)
- [sotorasib co-treated with trametinib co-treated with NVP-BKM120] results in decreased expression of NHSL2 mRNA (PMID 36139627)
- [sotorasib co-treated with trametinib co-treated with NVP-BKM120] results in decreased expression of NIM1K mRNA (PMID 36139627)
- [sotorasib co-treated with trametinib co-treated with NVP-BKM120] results in decreased expression of NIPAL4 mRNA (PMID 36139627)
- [sotorasib co-treated with trametinib co-treated with NVP-BKM120] results in decreased expression of NKX2-1 mRNA (PMID 36139627)
- [sotorasib co-treated with trametinib co-treated with NVP-BKM120] results in decreased expression of NLGN1 mRNA (PMID 36139627)
- [sotorasib co-treated with trametinib co-treated with NVP-BKM120] results in decreased expression of NLRP1 mRNA (PMID 36139627)
- [sotorasib co-treated with trametinib co-treated with NVP-BKM120] results in increased expression of NMNAT2 mRNA (PMID 36139627)
- [sotorasib co-treated with trametinib co-treated with NVP-BKM120] results in decreased expression of NOG mRNA (PMID 36139627)
- [sotorasib co-treated with trametinib co-treated with NVP-BKM120] results in decreased expression of NOTCH4 mRNA (PMID 36139627)
- [sotorasib co-treated with trametinib co-treated with NVP-BKM120] results in decreased expression of NPAS1 mRNA (PMID 36139627)
- [sotorasib co-treated with trametinib co-treated with NVP-BKM120] results in increased expression of NPB mRNA (PMID 36139627)
- [sotorasib co-treated with trametinib co-treated with NVP-BKM120] results in decreased expression of NPHS1 mRNA (PMID 36139627)
- [sotorasib co-treated with trametinib co-treated with NVP-BKM120] results in decreased expression of NPR3 mRNA (PMID 36139627)
- [sotorasib co-treated with trametinib co-treated with NVP-BKM120] results in decreased expression of NPTX1 mRNA (PMID 36139627)
- [sotorasib co-treated with trametinib co-treated with NVP-BKM120] results in decreased expression of NR1D1 mRNA (PMID 36139627)
- [sotorasib co-treated with trametinib co-treated with NVP-BKM120] results in decreased expression of NR3C2 mRNA (PMID 36139627)
- [sotorasib co-treated with trametinib co-treated with NVP-BKM120] results in decreased expression of NREP mRNA (PMID 36139627)
- [sotorasib co-treated with trametinib co-treated with NVP-BKM120] results in increased expression of NRP1 mRNA (PMID 36139627)
- [sotorasib co-treated with trametinib co-treated with NVP-BKM120] results in decreased expression of NRP2 mRNA (PMID 36139627)
- [sotorasib co-treated with trametinib co-treated with NVP-BKM120] results in decreased expression of NT5E mRNA (PMID 36139627)
- [sotorasib co-treated with trametinib co-treated with NVP-BKM120] results in decreased expression of NTSR1 mRNA (PMID 36139627)
- [sotorasib co-treated with trametinib co-treated with NVP-BKM120] results in decreased expression of NYAP1 mRNA (PMID 36139627)
- [sotorasib co-treated with trametinib co-treated with NVP-BKM120] results in increased expression of OAS1 mRNA (PMID 36139627)
- [sotorasib co-treated with trametinib co-treated with NVP-BKM120] results in increased expression of OAS3 mRNA (PMID 36139627)
- [sotorasib co-treated with trametinib co-treated with NVP-BKM120] results in increased expression of OASL mRNA (PMID 36139627)
- [sotorasib co-treated with trametinib co-treated with NVP-BKM120] results in decreased expression of OBSCN mRNA (PMID 36139627)
- [sotorasib co-treated with trametinib co-treated with NVP-BKM120] results in decreased expression of ONECUT3 mRNA (PMID 36139627)
- [sotorasib co-treated with trametinib co-treated with NVP-BKM120] results in increased expression of OR2B6 mRNA (PMID 36139627)
- [sotorasib co-treated with trametinib co-treated with NVP-BKM120] results in increased expression of OR7E7P mRNA (PMID 36139627)
- [sotorasib co-treated with trametinib co-treated with NVP-BKM120] results in decreased expression of OSGIN1 mRNA (PMID 36139627)
- [sotorasib co-treated with trametinib co-treated with NVP-BKM120] results in increased expression of P2RX6 mRNA (PMID 36139627)
- [sotorasib co-treated with trametinib co-treated with NVP-BKM120] results in increased expression of P3H2 mRNA (PMID 36139627)
- [sotorasib co-treated with trametinib co-treated with NVP-BKM120] results in increased expression of PAG1 mRNA (PMID 36139627)
- [sotorasib co-treated with trametinib co-treated with NVP-BKM120] results in decreased expression of PAQR5 mRNA (PMID 36139627)
- [sotorasib co-treated with trametinib co-treated with NVP-BKM120] results in decreased expression of PAQR9 mRNA (PMID 36139627)
- trametinib promotes the reaction [physapubescin B results in increased cleavage of PARP1 protein] (PMID 33035574)
- [sotorasib co-treated with trametinib co-treated with NVP-BKM120] results in increased expression of PBLD mRNA (PMID 36139627)
- [sotorasib co-treated with trametinib co-treated with NVP-BKM120] results in increased expression of PCDHB12 mRNA (PMID 36139627)
- [sotorasib co-treated with trametinib co-treated with NVP-BKM120] results in decreased expression of PDE2A mRNA (PMID 36139627)
- [sotorasib co-treated with trametinib co-treated with NVP-BKM120] results in decreased expression of PDP2 mRNA (PMID 36139627)
- [sotorasib co-treated with trametinib co-treated with NVP-BKM120] results in decreased expression of PER1 mRNA (PMID 36139627)
- [sotorasib co-treated with trametinib co-treated with NVP-BKM120] results in decreased expression of PFKFB4 mRNA (PMID 36139627)
- [sotorasib co-treated with trametinib co-treated with NVP-BKM120] results in increased expression of PFN4 mRNA (PMID 36139627)
- [sotorasib co-treated with trametinib co-treated with NVP-BKM120] results in increased expression of PGBD5 mRNA (PMID 36139627)
- [sotorasib co-treated with trametinib co-treated with NVP-BKM120] results in decreased expression of PHLDA2 mRNA (PMID 36139627)
- [sotorasib co-treated with trametinib co-treated with NVP-BKM120] results in increased expression of PHOSPHO1 mRNA (PMID 36139627)
- [sotorasib co-treated with trametinib co-treated with NVP-BKM120] results in increased expression of PHTF1 mRNA (PMID 36139627)
- [sotorasib co-treated with trametinib co-treated with NVP-BKM120] results in decreased expression of PHYHIP mRNA (PMID 36139627)
- [sotorasib co-treated with trametinib co-treated with NVP-BKM120] results in increased expression of PIEZO2 mRNA (PMID 36139627)
- [sotorasib co-treated with trametinib co-treated with NVP-BKM120] results in decreased expression of PIK3CD-AS2 mRNA (PMID 36139627)
- [sotorasib co-treated with trametinib co-treated with NVP-BKM120] results in increased expression of PIK3IP1 mRNA (PMID 36139627)
- [sotorasib co-treated with trametinib co-treated with NVP-BKM120] results in increased expression of PIK3R3 mRNA (PMID 36139627)
- [sotorasib co-treated with trametinib co-treated with NVP-BKM120] results in decreased expression of PIWIL2 mRNA (PMID 36139627)
- [sotorasib co-treated with trametinib co-treated with NVP-BKM120] results in decreased expression of PKD1L2 mRNA (PMID 36139627)
- [sotorasib co-treated with trametinib co-treated with NVP-BKM120] results in increased expression of PLAAT4 mRNA (PMID 36139627)
- [sotorasib co-treated with trametinib co-treated with NVP-BKM120] results in decreased expression of PLAC1 mRNA (PMID 36139627)
- [sotorasib co-treated with trametinib co-treated with NVP-BKM120] results in decreased expression of PLAG1 mRNA (PMID 36139627)
- [sotorasib co-treated with trametinib co-treated with NVP-BKM120] results in increased expression of PLAT mRNA (PMID 36139627)
- [sotorasib co-treated with trametinib co-treated with NVP-BKM120] results in decreased expression of PLAUR mRNA (PMID 36139627)
- [sotorasib co-treated with trametinib co-treated with NVP-BKM120] results in decreased expression of PLCXD3 mRNA (PMID 36139627)
- [sotorasib co-treated with trametinib co-treated with NVP-BKM120] results in increased expression of PLD1 mRNA (PMID 36139627)
- [sotorasib co-treated with trametinib co-treated with NVP-BKM120] results in decreased expression of PLEK2 mRNA (PMID 36139627)
- [sotorasib co-treated with trametinib co-treated with NVP-BKM120] results in decreased expression of PLIN1 mRNA (PMID 36139627)
- [sotorasib co-treated with trametinib co-treated with NVP-BKM120] results in decreased expression of PLIN4 mRNA (PMID 36139627)
- [sotorasib co-treated with trametinib co-treated with NVP-BKM120] results in increased expression of PLXNA2 mRNA (PMID 36139627)
- [sotorasib co-treated with trametinib co-treated with NVP-BKM120] results in decreased expression of PODXL mRNA (PMID 36139627)
- [sotorasib co-treated with trametinib co-treated with NVP-BKM120] results in decreased expression of POFUT4 mRNA (PMID 36139627)
- [sotorasib co-treated with trametinib co-treated with NVP-BKM120] results in increased expression of POLR2J3 mRNA (PMID 36139627)
- [sotorasib co-treated with trametinib co-treated with NVP-BKM120] results in decreased expression of POU2F2 mRNA (PMID 36139627)
- [sotorasib co-treated with trametinib co-treated with NVP-BKM120] results in decreased expression of POU2F3 mRNA (PMID 36139627)
- [trametinib co-treated with 6-bromoindirubin-3'-oxime] results in increased expression of POU5F1 protein (PMID 37116855)
- XAV939 inhibits the reaction [[trametinib co-treated with 6-bromoindirubin-3'-oxime] results in increased expression of POU5F1 protein] (PMID 37116855)
- [sotorasib co-treated with trametinib co-treated with NVP-BKM120] results in decreased expression of POU5F1B mRNA (PMID 36139627)
- [sotorasib co-treated with trametinib co-treated with NVP-BKM120] results in decreased expression of POU6F1 mRNA (PMID 36139627)
- [sotorasib co-treated with trametinib co-treated with NVP-BKM120] results in decreased expression of PPFIA3 mRNA (PMID 36139627)
- [sotorasib co-treated with trametinib co-treated with NVP-BKM120] results in decreased expression of PPM1N mRNA (PMID 36139627)
- [sotorasib co-treated with trametinib co-treated with NVP-BKM120] results in decreased expression of PPP1R16B mRNA (PMID 36139627)
- [sotorasib co-treated with trametinib co-treated with NVP-BKM120] results in decreased expression of PRAG1 mRNA (PMID 36139627)
- [sotorasib co-treated with trametinib co-treated with NVP-BKM120] results in decreased expression of PREX1 mRNA (PMID 36139627)
- [sotorasib co-treated with trametinib co-treated with NVP-BKM120] results in decreased expression of PRICKLE1 mRNA (PMID 36139627)
- [sotorasib co-treated with trametinib co-treated with NVP-BKM120] results in decreased expression of PRKG2 mRNA (PMID 36139627)
- [sotorasib co-treated with trametinib co-treated with NVP-BKM120] results in decreased expression of PRND mRNA (PMID 36139627)
- [sotorasib co-treated with trametinib co-treated with NVP-BKM120] results in increased expression of PRODH mRNA (PMID 36139627)
- [sotorasib co-treated with trametinib co-treated with NVP-BKM120] results in decreased expression of PRODH2 mRNA (PMID 36139627)
- [sotorasib co-treated with trametinib co-treated with NVP-BKM120] results in decreased expression of PRR5L mRNA (PMID 36139627)
- [sotorasib co-treated with trametinib co-treated with NVP-BKM120] results in decreased expression of PRSS22 mRNA (PMID 36139627)
- [sotorasib co-treated with trametinib co-treated with NVP-BKM120] results in decreased expression of PRSS53 mRNA (PMID 36139627)
- [sotorasib co-treated with trametinib co-treated with NVP-BKM120] results in decreased expression of PRTN3 mRNA (PMID 36139627)
- [sotorasib co-treated with trametinib co-treated with NVP-BKM120] results in decreased expression of PSD3 mRNA (PMID 36139627)
- [sotorasib co-treated with trametinib co-treated with NVP-BKM120] results in decreased expression of PSG1 mRNA (PMID 36139627)
- [sotorasib co-treated with trametinib co-treated with NVP-BKM120] results in decreased expression of PSG8 mRNA (PMID 36139627)
- [sotorasib co-treated with trametinib co-treated with NVP-BKM120] results in decreased expression of PSG9 mRNA (PMID 36139627)
- [sotorasib co-treated with trametinib co-treated with NVP-BKM120] results in increased expression of PSMB10 mRNA (PMID 36139627)
- [sotorasib co-treated with trametinib co-treated with NVP-BKM120] results in increased expression of PSMB9 mRNA (PMID 36139627)
- [sotorasib co-treated with trametinib co-treated with NVP-BKM120] results in decreased expression of PTGIR mRNA (PMID 36139627)
- [sotorasib co-treated with trametinib co-treated with NVP-BKM120] results in decreased expression of PTK6 mRNA (PMID 36139627)
- [sotorasib co-treated with trametinib co-treated with NVP-BKM120] results in increased expression of PXMP2 mRNA (PMID 36139627)
- [sotorasib co-treated with trametinib co-treated with NVP-BKM120] results in decreased expression of PYGB mRNA (PMID 36139627)
- [sotorasib co-treated with trametinib co-treated with NVP-BKM120] results in decreased expression of RAB11FIP4 mRNA (PMID 36139627)
- [sotorasib co-treated with trametinib co-treated with NVP-BKM120] results in decreased expression of RAB38 mRNA (PMID 36139627)
- [sotorasib co-treated with trametinib co-treated with NVP-BKM120] results in decreased expression of RAB39A mRNA (PMID 36139627)
- [sotorasib co-treated with trametinib co-treated with NVP-BKM120] results in decreased expression of RAB7B mRNA (PMID 36139627)
- [sotorasib co-treated with trametinib co-treated with NVP-BKM120] results in decreased expression of RAC2 mRNA (PMID 36139627)
- [sotorasib co-treated with trametinib co-treated with NVP-BKM120] results in decreased expression of RAPGEF5 mRNA (PMID 36139627)
- [sotorasib co-treated with trametinib co-treated with NVP-BKM120] results in decreased expression of RASA4 mRNA (PMID 36139627)
- [sotorasib co-treated with trametinib co-treated with NVP-BKM120] results in decreased expression of RASA4B mRNA (PMID 36139627)
- [sotorasib co-treated with trametinib co-treated with NVP-BKM120] results in increased expression of RASL11A mRNA (PMID 36139627)
- [sotorasib co-treated with trametinib co-treated with NVP-BKM120] results in decreased expression of RASSF9 mRNA (PMID 36139627)
- [sotorasib co-treated with trametinib co-treated with NVP-BKM120] results in increased expression of REEP1 mRNA (PMID 36139627)
- [sotorasib co-treated with trametinib co-treated with NVP-BKM120] results in decreased expression of REM2 mRNA (PMID 36139627)
- [sotorasib co-treated with trametinib co-treated with NVP-BKM120] results in decreased expression of RGMB mRNA (PMID 36139627)
- [sotorasib co-treated with trametinib co-treated with NVP-BKM120] results in increased expression of RIBC2 mRNA (PMID 36139627)
- [sotorasib co-treated with trametinib co-treated with NVP-BKM120] results in decreased expression of RIMKLA mRNA (PMID 36139627)
- [sotorasib co-treated with trametinib co-treated with NVP-BKM120] results in decreased expression of RNF182 mRNA (PMID 36139627)
- [sotorasib co-treated with trametinib co-treated with NVP-BKM120] results in decreased expression of RNF223 mRNA (PMID 36139627)
- [sotorasib co-treated with trametinib co-treated with NVP-BKM120] results in decreased expression of ROBO4 mRNA (PMID 36139627)
- [sotorasib co-treated with trametinib co-treated with NVP-BKM120] results in decreased expression of ROR1-AS1 mRNA (PMID 36139627)
- [sotorasib co-treated with trametinib co-treated with NVP-BKM120] results in decreased expression of ROR2 mRNA (PMID 36139627)
- [sotorasib co-treated with trametinib co-treated with NVP-BKM120] results in decreased expression of RORA mRNA (PMID 36139627)
- [sotorasib co-treated with trametinib co-treated with NVP-BKM120] results in increased expression of RPP38-DT mRNA (PMID 36139627)
- [sotorasib co-treated with trametinib co-treated with NVP-BKM120] results in decreased expression of RPS4XP2 mRNA (PMID 36139627)
- [sotorasib co-treated with trametinib co-treated with NVP-BKM120] results in decreased expression of RRAGD mRNA (PMID 36139627)
- [sotorasib co-treated with trametinib co-treated with NVP-BKM120] results in increased expression of RSPO1 mRNA (PMID 36139627)
- [sotorasib co-treated with trametinib co-treated with NVP-BKM120] results in decreased expression of RTN2 mRNA (PMID 36139627)
- [sotorasib co-treated with trametinib co-treated with NVP-BKM120] results in increased expression of RTP4 mRNA (PMID 36139627)
- [sotorasib co-treated with trametinib co-treated with NVP-BKM120] results in decreased expression of RUNX2 mRNA (PMID 36139627)
- [sotorasib co-treated with trametinib co-treated with NVP-BKM120] results in increased expression of RUSC1-AS1 mRNA (PMID 36139627)
- [sotorasib co-treated with trametinib co-treated with NVP-BKM120] results in decreased expression of RXFP4 mRNA (PMID 36139627)
- [sotorasib co-treated with trametinib co-treated with NVP-BKM120] results in decreased expression of RYR1 mRNA (PMID 36139627)
- [sotorasib co-treated with trametinib co-treated with NVP-BKM120] results in increased expression of S100A2 mRNA (PMID 36139627)
- [sotorasib co-treated with trametinib co-treated with NVP-BKM120] results in decreased expression of SALL4 mRNA (PMID 36139627)
- [sotorasib co-treated with trametinib co-treated with NVP-BKM120] results in increased expression of SAMD15 mRNA (PMID 36139627)
- [sotorasib co-treated with trametinib co-treated with NVP-BKM120] results in increased expression of SAMD9L mRNA (PMID 36139627)
- [sotorasib co-treated with trametinib co-treated with NVP-BKM120] results in decreased expression of SAP30-DT mRNA (PMID 36139627)
- [sotorasib co-treated with trametinib co-treated with NVP-BKM120] results in increased expression of SAP30L-AS1 mRNA (PMID 36139627)
- [sotorasib co-treated with trametinib co-treated with NVP-BKM120] results in decreased expression of SAXO5 mRNA (PMID 36139627)
- [sotorasib co-treated with trametinib co-treated with NVP-BKM120] results in decreased expression of SCARF1 mRNA (PMID 36139627)
- [sotorasib co-treated with trametinib co-treated with NVP-BKM120] results in decreased expression of SCAT8 mRNA (PMID 36139627)
- [sotorasib co-treated with trametinib co-treated with NVP-BKM120] results in decreased expression of SCIRT mRNA (PMID 36139627)
- [sotorasib co-treated with trametinib co-treated with NVP-BKM120] results in decreased expression of SCNN1B mRNA (PMID 36139627)
- [sotorasib co-treated with trametinib co-treated with NVP-BKM120] results in decreased expression of SDCBP2 mRNA (PMID 36139627)
- [sotorasib co-treated with trametinib co-treated with NVP-BKM120] results in decreased expression of SEC14L2 mRNA (PMID 36139627)
- [sotorasib co-treated with trametinib co-treated with NVP-BKM120] results in increased expression of SEMA3C mRNA (PMID 36139627)
- [sotorasib co-treated with trametinib co-treated with NVP-BKM120] results in decreased expression of SEMA7A mRNA (PMID 36139627)
- [sotorasib co-treated with trametinib co-treated with NVP-BKM120] results in decreased expression of SERPINA3 mRNA (PMID 36139627)
- [sotorasib co-treated with trametinib co-treated with NVP-BKM120] results in decreased expression of SERPINA5 mRNA (PMID 36139627)
- [sotorasib co-treated with trametinib co-treated with NVP-BKM120] results in decreased expression of SERPINB8 mRNA (PMID 36139627)
- [sotorasib co-treated with trametinib co-treated with NVP-BKM120] results in decreased expression of SERPINE1 mRNA (PMID 36139627)
- [sotorasib co-treated with trametinib co-treated with NVP-BKM120] results in decreased expression of SERPINE2 mRNA (PMID 36139627)
- [sotorasib co-treated with trametinib co-treated with NVP-BKM120] results in increased expression of SERPINI1 mRNA (PMID 36139627)
- [sotorasib co-treated with trametinib co-treated with NVP-BKM120] results in increased expression of SFN mRNA (PMID 36139627)
- [sotorasib co-treated with trametinib co-treated with NVP-BKM120] results in increased expression of SFXN2 mRNA (PMID 36139627)
- [sotorasib co-treated with trametinib co-treated with NVP-BKM120] results in decreased expression of SFXN3 mRNA (PMID 36139627)
- [sotorasib co-treated with trametinib co-treated with NVP-BKM120] results in decreased expression of SH2D5 mRNA (PMID 36139627)
- [sotorasib co-treated with trametinib co-treated with NVP-BKM120] results in decreased expression of SH3D21 mRNA (PMID 36139627)
- [sotorasib co-treated with trametinib co-treated with NVP-BKM120] results in decreased expression of SH3TC2 mRNA (PMID 36139627)
- [sotorasib co-treated with trametinib co-treated with NVP-BKM120] results in decreased expression of SH3TC2-DT mRNA (PMID 36139627)
- [sotorasib co-treated with trametinib co-treated with NVP-BKM120] results in increased expression of SHF mRNA (PMID 36139627)
- [sotorasib co-treated with trametinib co-treated with NVP-BKM120] results in decreased expression of SIGLEC15 mRNA (PMID 36139627)
- [sotorasib co-treated with trametinib co-treated with NVP-BKM120] results in increased expression of SLC10A5 mRNA (PMID 36139627)
- [sotorasib co-treated with trametinib co-treated with NVP-BKM120] results in decreased expression of SLC17A7 mRNA (PMID 36139627)
- [sotorasib co-treated with trametinib co-treated with NVP-BKM120] results in decreased expression of SLC2A3 mRNA (PMID 36139627)
- [sotorasib co-treated with trametinib co-treated with NVP-BKM120] results in increased expression of SLC47A2 mRNA (PMID 36139627)
- [sotorasib co-treated with trametinib co-treated with NVP-BKM120] results in increased expression of SLC4A11 mRNA (PMID 36139627)
- [sotorasib co-treated with trametinib co-treated with NVP-BKM120] results in decreased expression of SLC4A7 mRNA (PMID 36139627)
- [sotorasib co-treated with trametinib co-treated with NVP-BKM120] results in decreased expression of SLC5A1 mRNA (PMID 36139627)
- [sotorasib co-treated with trametinib co-treated with NVP-BKM120] results in increased expression of SLC6A9 mRNA (PMID 36139627)
- [sotorasib co-treated with trametinib co-treated with NVP-BKM120] results in decreased expression of SLC7A11-AS1 mRNA (PMID 36139627)
- [sotorasib co-treated with trametinib co-treated with NVP-BKM120] results in decreased expression of SLC9A3 mRNA (PMID 36139627)
- [sotorasib co-treated with trametinib co-treated with NVP-BKM120] results in increased expression of SLITRK3 mRNA (PMID 36139627)
- [sotorasib co-treated with trametinib co-treated with NVP-BKM120] results in increased expression of SMASR mRNA (PMID 36139627)
- [sotorasib co-treated with trametinib co-treated with NVP-BKM120] results in decreased expression of SMG1P6 mRNA (PMID 36139627)
- [sotorasib co-treated with trametinib co-treated with NVP-BKM120] results in decreased expression of SMIM5 mRNA (PMID 36139627)
- [sotorasib co-treated with trametinib co-treated with NVP-BKM120] results in increased expression of SMOC2 mRNA (PMID 36139627)
- [sotorasib co-treated with trametinib co-treated with NVP-BKM120] results in increased expression of SMPD3 mRNA (PMID 36139627)
- [sotorasib co-treated with trametinib co-treated with NVP-BKM120] results in increased expression of SNAI2 mRNA (PMID 36139627)
- [sotorasib co-treated with trametinib co-treated with NVP-BKM120] results in decreased expression of SNAI3 mRNA (PMID 36139627)
- [sotorasib co-treated with trametinib co-treated with NVP-BKM120] results in decreased expression of SNAP25-AS1 mRNA (PMID 36139627)
- [sotorasib co-treated with trametinib co-treated with NVP-BKM120] results in decreased expression of SOCS2 mRNA (PMID 36139627)
- [trametinib co-treated with 6-bromoindirubin-3'-oxime] results in increased expression of SOX2 protein (PMID 37116855)
- XAV939 inhibits the reaction [[trametinib co-treated with 6-bromoindirubin-3'-oxime] results in increased expression of SOX2 protein] (PMID 37116855)
- [sotorasib co-treated with trametinib co-treated with NVP-BKM120] results in decreased expression of SOX9-AS1 mRNA (PMID 36139627)
- [sotorasib co-treated with trametinib co-treated with NVP-BKM120] results in increased expression of SPATA18 mRNA (PMID 36139627)
- [sotorasib co-treated with trametinib co-treated with NVP-BKM120] results in decreased expression of SPATS2L mRNA (PMID 36139627)
